Curated chemical-gene interactions, Comparative Toxicogenomics Database
Organism: Xenopus laevis

Interactions in context:
- the compound binds to and results in increased activity of ESR1.L protein (PMID 33049310)
- the compound binds to and results in increased activity of THRA.L protein (PMID 33049310)

Compound: Rosiglitazone (MeSH D000077154)
